Evl: innate immunity interactions
Curated in InnateDB. Organism: Mus musculus.

- Irf1 interacts with Evl (physical association; Evl dna). chromatin immunoprecipitation assay, macrophage, bone marrow, PMID 26938778
- Was interacts with Evl (physical association). anti bait coimmunoprecipitation, macrophage, ascites, PMID 11739662